POLR1C: pathway-derived functional interactions
Reactome functional interaction network. Organism: Homo sapiens.

POLR1C acts on and is acted on by [activation, catalysis] H3-3A, H3C1, H3C15, H4C1.
POLR1C is acted on by [activation] CBX3, GSK3B, NFIA, NFIB, NFIC, NFIX, SSB.
POLR1C is functionally linked, without direction, to [same complex, shared input] BAZ1B, BDP1, BRF1, BRF2, CAVIN1, CCNH, CDK7, DDX21, DEK, EP300, ERCC2, ERCC3, ERCC6, GTF2H1, GTF2H2, GTF2H3, GTF2H4, GTF2H5, GTF3A, GTF3C1, GTF3C2, GTF3C3, GTF3C4, GTF3C5, GTF3C6, KAT2A, KAT2B, MNAT1, MYBBP1A, MYO1C, POLR1A, POLR1B, POLR1D, POLR1E, POLR1F, POLR1G, POLR1H, POLR2E, POLR2F, POLR2H, POLR2K, POLR2L, POU2F1, RRN3, SF3B1, SMARCA5, SNAPC1, SNAPC2, SNAPC3, SNAPC4, SNAPC5, TAF1A, TAF1B, TAF1C, TAF1D, TBP, TTF1, UBTF, ZNF143.
POLR1C is functionally linked, without direction, to [same complex] CRCP, POLR3A, POLR3B, POLR3C, POLR3D, POLR3E, POLR3F, POLR3G, POLR3GL, POLR3H, POLR3K.
POLR1C is functionally linked, without direction, to [shared input] ACTB.